Chid1: innate immunity interactions
Curated in InnateDB. Organism: Mus musculus.

Complex of 291 interactors (physical association; G3bp1 rna, Mug1 rna, Sepsecs rna, Kif24 rna, Rtn3 rna, Tmem210 rna, Bpifb5 rna, Bcas1 rna, Mamld1 rna, 4933411K16Rik rna, Mfge8 rna, Tead3 rna, Cope rna, P4htm rna, Dnttip1 rna, Rab11fip2 rna, Dnajc10 rna, Src rna, Fbxo28 rna, Fstl4 rna, Mrpl15 rna, Zc3h10 rna, Mob3b rna, Mt4 rna, Bdkrb1 rna, Hmox1 rna, 6030452D12Rik rna, Ubr3 rna, Ikbke rna, Ctnna1 rna, Dcaf7 rna, Kndc1 rna, Camk1g rna, Dcaf5 rna, Hira rna, Ranbp2 rna, Kpnb1 rna, Mink1 rna, BC025446 rna, 1700019G17Rik rna, Ddx17 rna, Taar9 rna, Pgf rna, Mapk8ip2 rna, Rps2 rna, Slc25a4 rna, Chid1 rna, Slc25a1 rna, Pycrl rna, Tmprss3 rna, Gm6460 rna, Draxin rna, Tnxb rna, Fus rna, Rangap1 rna, Stk17b rna, Gtpbp6 rna, Fgfr4 rna, Miox rna, 2310061C15Rik rna, Tnrc6c rna, Nlrc5 rna, Epn1 rna, Dlst rna, Neu1 rna, Asb13 rna, Rere rna, Luc7l2 rna, Srsf1 rna, Ccnc rna, Ebf4 rna, Chd4 rna, Mknk2 rna, Hadh rna, Scarf2 rna, 2310036O22Rik rna, Acsf2 rna, Cxcr4 rna, Ddi2 rna, Mtch2 rna, Zfp692 rna, Ifngr2 rna, March6 rna, Rundc3a rna, Snhg3 rna, Kpna2 rna, Sox15 rna, BC005537 rna, Hdac10 rna, Pcsk7 rna, Npm3 rna, Pfkl rna, Gabarap rna, Serpina10 rna, Ddx51 rna, Sdk2 rna, Csnk1g2 rna, Pi4ka rna, Rnf115 rna, Sumo3 rna, Gnpat rna, Masp2 rna, Tbrg4 rna, Vamp2 rna, Sdf2l1 rna, Alg9 rna, Cth rna, Parvg rna, Tssk5 rna, Sh3rf1 rna, Zranb2 rna, Sec24c rna, Recql5 rna, Psmd6 rna, Parl rna, Rsl24d1 rna, Rnf5 rna, Mdn1 rna, Rab4b rna, Rexo1 rna, Thumpd3 rna, Atp13a2 rna, Pou2af1 rna, Timm23 rna, Chd3 rna, Tmbim6 rna, Ifrd2 rna, Srsf5 rna, Gnas rna, Smg5 rna, Hnrnpab rna, Mal rna, Pex19 rna, Srpr rna, Rnf4 rna, Olfr1163 rna, Traf2 rna, Bap1 rna, Aspa rna, Shisa5 rna, Acaca rna, Ddx50 rna, Olfr684 rna, Rbx1 rna, Coq6 rna, Dtnb rna, Eif4g1 rna, Morc2a rna, Opn5 rna, Anapc2 rna, Lrrc33 rna, Rabggtb rna, Pdia6 rna, Tcf3 rna, Glt8d1 rna, Wdr61 rna, Inhbb rna, Adnp2 rna, Ilf3 rna, Ubp1 rna, Ranbp3 rna, R3hdm1 rna, Mcm7 rna, Xrn2 rna, Hiat1 rna, Mcm4 rna, Pa2g4 rna, P2rx4 rna, Dand5 rna, Slc29a1 rna, Elovl1 rna, Ccna2 rna, Rbm38 rna, Dtymk rna, Appbp2 rna, ORF61 rna, Mef2d rna, Mkrn1 rna, Tkt rna, Ddx49 rna, Dgkz rna, Amy1 rna, Nat10 rna, Ankzf1 rna, Cabin1 rna, Ptp4a2 rna, Lactb2 rna, Pml rna, Imp3 rna, Polr2d rna, Bst2 rna, Emd rna, 2010204K13Rik rna, D4Wsu53e rna, Lrrc71 rna, Rcl1 rna, Arhgap23 rna, Ahcy rna, Bhlhe40 rna, Cyb5r1 rna, Bag3 rna, Ivns1abp rna, Lphn1 rna, Ak2 rna, Spcs3 rna, Tug1 rna, Nedd8 rna, B4galt1 rna, Pitpnm2 rna, 2410001C21Rik rna, Actc1 rna, Rasal1 rna, Rnf123 rna, TDPOZ1 rna, 1300001I01Rik rna, Xrcc6bp1 rna, Rer1 rna, Cyb5b rna, Pcnp rna, Stmn1 rna, Nup62 rna, Gna11 rna, Ncapd2 rna, Dpp7 rna, Vipas39 rna, Arfgap1 rna, Cd72 rna, Mll2 rna, Klhdc2 rna, Mll3 rna, Rmnd1 rna, 2810008D09Rik rna, Wdr77 rna, Slc35c2 rna, Tlk2 rna, Pdcd6 rna, Irf3 rna, Rgl2 rna, Rrnad1 rna, Clk1 rna, BC005624 rna, Zcchc17 rna, Fermt3 rna, Dync1li1 rna, Ing4 rna, Ace rna, Mettl22 rna, Tef rna, Dnaja3 rna, Pafah1b3 rna, Pdcd11 rna, Atp2a1 rna, Sall1 rna, Ctsa rna, Atg4d rna, Rbm6 rna, Slc25a12 rna, Psmb7 rna, Dctn2 rna, Ino80 rna, Chtop rna, Fbxl3 rna, Bmi1 rna, Csnk1d rna, Arl1 rna, Clcn4-2 rna, Tuba3a rna, Oxct1 rna, Trim25 rna, Tbc1d23 rna, Pnp rna, Mbtd1 rna, Trim11 rna, Akt3 rna, Kif1c rna, Prpsap1 rna, Smap2 rna, Larp1 rna, Olfr456 rna, Supt4h1 rna, Spata2 rna, Uhrf1bp1l rna, Sae1 rna). rna immunoprecipitation, B cell, spleen, PMID 23553835